SynGO synapse annotation of Gad1
Organism: Mus musculus
Type: Gene Ontology causal activity model
Rationale: Fig.5: "Identified presynaptic profiles in the BMP" - "Boutons which demonstrated vesicles surrounded by the flocculent DAB precipitate and nearly equal membrane densities on pre- and postsynaptic sides were considered symmetrical (inhibitory) synapses (Fig. 5c, d)." Note: - GAD1; GAD67 is involved in GABA production. Hence the synapse type was labeled "GABAergic". - BMP = posterior basomedial nucleus (Amygdala). Experimental description: - "Ten adult (3-8 months old) male (n = 7) and female (n = 3) heterozygous GAD67-GFP knock-in mice (GAD67-GFP mice) were used for this study."
Gene products: Gad1

Annotated activities:
1. activity of Gad1 [electron microscopy, knockout: PMID 21584649]
   occurs in: presynapse (part of GABA-ergic synapse (part of amygdala)) [PMID 21584649]